A biochemical reaction

## Equation
6-(2-Amino-2-carboxyethyl)-7,8-dioxo-1,2,3,4,7,8-hexahydroquinoline-2,4-dicarboxylate + 3 Oxygen <=> PQQ + 2 Hydrogen peroxide + 2 H2O

## Compounds
* H2O (C00001, H2O)
* Oxygen (C00007, O2)
* Hydrogen peroxide (C00027, H2O2)
* PQQ (C00113, C14H6N2O8)
* 6-(2-Amino-2-carboxyethyl)-7,8-dioxo-1,2,3,4,7,8-hexahydroquinoline-2,4-dicarboxylate (C15599, C14H14N2O8)

## Substrate-product pairs
* PQQ / 6-(2-Amino-2-carboxyethyl)-7,8-dioxo-1,2,3,4,7,8-hexahydroquinoline-2,4-dicarboxylate (RC01807)
* Oxygen / Hydrogen peroxide (RC02755)

Name of this reaction: 6-(2-amino-2-carboxyethyl)-7,8-dioxo-7,8-dihydroquinoline-2,4-dicarboxylate:oxygen oxidoreductase (cyclizing)
KEGG reaction R07353

## Enzymes
* pyrroloquinoline-quinone synthase (EC 1.3.3.11)

## Cross-references
* RHEA: 10695
